ctps1a (ZFIN:ZDB-GENE-030131-808)
GO-CAM causal activity model. Organism: Danio rerio.

Annotated activities:
- ctps1a acts causally upstream of or within notochord development [mutant phenotype: PMID 30241946]